Left side:
- fumarate [fumarate(2−)] (outside): CHEBI:29806; formula C4H2O4, charge -2; SMILES O=C([O-])/C=C/C(=O)[O-]
- 3 x H(+) [hydron] (outside): CHEBI:15378; formula H, charge 1; SMILES [H+]
Right side:
- fumarate [fumarate(2−)] (inside): CHEBI:29806; formula C4H2O4, charge -2; SMILES O=C([O-])/C=C/C(=O)[O-]
- 3 x H(+) [hydron] (inside): CHEBI:15378; formula H, charge 1; SMILES [H+]
Reaction SMILES (left to right): O=C([O-])/C=C/C(=O)[O-].[H+].[H+].[H+]>>O=C([O-])/C=C/C(=O)[O-].[H+].[H+].[H+]
Status: approved, transport across a membrane, chemically balanced.

Enzymes curated in Swiss-Prot (3 proteins, 1 organisms):
- Escherichia coli (strain K12): dcuA, C4-dicarboxylate transporter DcuA (P0ABN5; physiological direction left-to-right; experimental; PMID:8955408); dcuB, Anaerobic C4-dicarboxylate transporter DcuB (P0ABN9; physiological direction left-to-right; experimental; PMID:8955408); dcuC, Anaerobic C4-dicarboxylate transporter DcuC (P0ABP3; physiological direction left-to-right; experimental; PMID:8955408)

Literature: PMID:8020497, PMID:8955408

These participants make up RHEA:72455: fumarate(out) + 3 H(+)(out) = fumarate(in) + 3 H(+)(in)
Cross-references: EcoCyc TRANS-RXN-299; MetaCyc TRANS-RXN-299
